Pathway figure: Endogenous Specialized Proresolving Mediators in Mast Cells and Their Involvement in Inflammation and Resolution
Paper: The Role of Endogenous Specialized Proresolving Mediators in Mast Cells and Their Involvement in Inflammation and Resolution. Nobuyuki Fukuishi, et al. Int J Mol Sci. 2025 Feb;26(4). PMC11855587, F1
Possible Homo sapiens genes, matched automatically to the figure's text: FADS2, ELOVL5, FADS1, ELOVL2

Caption: Metabolic pathways of α-linolenic acid and linoleic acid and their products in humans
